LINC00996 (Homo sapiens): relations recorded in Comparative Toxicogenomics Database

LINC00996 is affected by bisphenol A [PMID 31601247]; fulvestrant [PMID 31601247]; nickel atom [PMID 24768652, 25583101]; propanal [PMID 26079696]; propofol [PMID 35238236].